EC 4.1.1.41: (S)-methylmalonyl-CoA decarboxylase (BRENDA)
Reaction: (S)-methylmalonyl-CoA = propanoyl-CoA + CO2
Class: Lyases > Carbon-carbon lyases > Carboxy-lyases
Synonyms: Decarboxylase, methylmalonyl coenzyme A, Methylmalonyl-CoA decarboxylase, Methylmalonyl-coenzyme A decarboxylase, MMCD, PCC, Propionyl coenzyme A carboxylase, Propionyl-CoA carboxylase, Sodium pump methylmalonyl-CoA decarboxylase